16,16-Dimethylprostaglandin E2
Rattus norvegicus, Comparative Toxicogenomics Database, MeSH D015064

Interactions in context:
- 16,16-Dimethylprostaglandin E2 inhibits the reaction [Indomethacin results in increased activity of MPO protein] (PMID 11686837, 11855677, 11991626)
- 16,16-Dimethylprostaglandin E2 inhibits the reaction [Indomethacin results in increased activity of NOS2 protein] (PMID 11686837, 11855677, 11991626)
- 16,16-Dimethylprostaglandin E2 inhibits the reaction [Indomethacin results in increased expression of NOS2 mRNA] (PMID 18306037)
- 16,16-Dimethylprostaglandin E2 inhibits the reaction [SC 560 results in increased expression of PTGS2 mRNA] (PMID 15610444)

Effects on cell and tissue processes:
- 16,16-Dimethylprostaglandin E2 results in decreased cell population proliferation, in Jejunum, Epithelial Cells (PMID 6436837)
- 16,16-Dimethylprostaglandin E2 results in decreased cell population proliferation, in Colon (PMID 6436837)
- 16,16-Dimethylprostaglandin E2 inhibits the reaction [AGT results in increased glycogen catabolic process], in Hepatocytes (PMID 2982682)
- 16,16-Dimethylprostaglandin E2 inhibits the reaction [Bucladesine results in increased glycogen catabolic process], in Hepatocytes (PMID 2982682)
- 16,16-Dimethylprostaglandin E2 inhibits the reaction [Calcimycin results in increased glycogen catabolic process], in Hepatocytes (PMID 2982682)
- 16,16-Dimethylprostaglandin E2 inhibits the reaction [[Epinephrine co-treated with Glucagon] results in increased glycogen catabolic process], in Hepatocytes, Cells, Cultured (PMID 3238002)
- 16,16-Dimethylprostaglandin E2 inhibits the reaction [[Epinephrine co-treated with Isoproterenol] results in increased glycogen catabolic process], in Hepatocytes, Cells, Cultured (PMID 3238002)
- 16,16-Dimethylprostaglandin E2 inhibits the reaction [[Epinephrine co-treated with Propranolol] results in increased glycogen catabolic process], in Hepatocytes, Cells, Cultured (PMID 3238002)
- 16,16-Dimethylprostaglandin E2 inhibits the reaction [Epinephrine results in increased glycogen catabolic process], in Hepatocytes (PMID 2982682)
- 16,16-Dimethylprostaglandin E2 inhibits the reaction [Glucagon results in increased glycogen catabolic process], in Hepatocytes (PMID 2982682, 6585308)
- 16,16-Dimethylprostaglandin E2 inhibits the reaction [Phenylephrine results in increased glycogen catabolic process], in Hepatocytes (PMID 2982682)
- 16,16-Dimethylprostaglandin E2 results in decreased glycogen catabolic process, in Hepatocytes, Cells, Cultured (PMID 2353117)
- Pertussis Toxin inhibits the reaction [16,16-Dimethylprostaglandin E2 inhibits the reaction [[Epinephrine co-treated with Glucagon] results in increased glycogen catabolic process]], in Hepatocytes, Cells, Cultured (PMID 3238002)
- Pertussis Toxin inhibits the reaction [16,16-Dimethylprostaglandin E2 inhibits the reaction [[Epinephrine co-treated with Isoproterenol] results in increased glycogen catabolic process]], in Hepatocytes, Cells, Cultured (PMID 3238002)
- Pertussis Toxin inhibits the reaction [16,16-Dimethylprostaglandin E2 inhibits the reaction [[Epinephrine co-treated with Propranolol] results in increased glycogen catabolic process]], in Hepatocytes, Cells, Cultured (PMID 3238002)
- 16,16-Dimethylprostaglandin E2 results in decreased response to xenobiotic stimulus, in Stomach (PMID 11567657)
- [16,16-Dimethylprostaglandin E2 results in decreased response to xenobiotic stimulus] which results in decreased susceptibility to Indomethacin, in Stomach (PMID 11567657)
- [16,16-Dimethylprostaglandin E2 results in decreased response to xenobiotic stimulus] which results in decreased susceptibility to Resveratrol, in Stomach (PMID 11567657)
- [16,16-Dimethylprostaglandin E2 results in decreased response to xenobiotic stimulus] which results in decreased susceptibility to rofecoxib, in Stomach (PMID 11567657)
